Organism: Homo sapiens
Source: DisGeNet, disease

Members (2):
1. CHRNE, GFPT1

Category: MYASTHENIC SYNDROME, CONGENITAL, ASSOCIATED WITH ACETYLCHOLINE RECEPTOR DEFICIENCY